A human gene variant entry

Variations:
overexpression

Networks:
ERK signaling (cancer) (nt06210)
PI3K signaling (cancer) (nt06214)
JAK-STAT signaling (cancer) (nt06219)
Pancreatic cancer (nt06262)
Bladder cancer (nt06265)
Non-small cell lung cancer (nt06266)
Breast cancer (nt06270)
MAPK signaling (nt06526)
PI3K signaling (nt06530)

Diseases:
Non-small cell lung cancer (H00014)
Pancreatic cancer (H00019)
Bladder cancer (H00022)
Breast cancer (H00031)

Drugs that target it:
Lapatinib (DG00715): D04024<JP/US>
Margetuximab: D10446<US>
Neratinib (DG02303): D10898<US>
Pertuzumab: D05446<JP/US>
Trastuzumab: D03257<JP/US>
Trastuzumab deruxtecan: D11529<JP/US>
Trastuzumab emtansine: D09980<JP/US>
Tucatinib (DG03240): D11141<US> D12442<JP>

The variant described above: ERBB2 overexpression
KEGG variant 2064v1, Homo sapiens
Type: Gain of function
Gene: ERBB2  receptor tyrosine-protein kinase erbB-2 isoform a precursor

References:
Sugano K and Kakizoe T. Genetic alterations in bladder cancer and their clinical applications in molecular tumor staging. Nat Clin Pract Urol 3:642-52 (2006) doi:10.1038/ncpuro0649
Ingvarsson S. Molecular genetics of breast cancer progression. Semin Cancer Biol 9:277-88 (1999) doi:10.1006/scbi.1999.0124
Kenemans P et al. Oncogenic pathways in hereditary and sporadic breast cancer. Maturitas 49:34-43 (2004) doi:10.1016/j.maturitas.2004.06.005
Bardeesy N and DePinho RA. Pancreatic cancer biology and genetics. Nat Rev Cancer 2:897-909 (2002) doi:10.1038/nrc949
Panani AD and Roussos C. Cytogenetic and molecular aspects of lung cancer. Cancer Lett 239:1-9 (2006) doi:10.1016/j.canlet.2005.06.030
